3-deoxy-D-manno-octulosonate biosynthesis in Xanthomonas campestris pv. campestris (strain B100)

Class: Carbohydrate biosynthesis

Sub-pathway: 3-deoxy-D-manno-octulosonate from D-ribulose 5-phosphate
Step 2 of 3: 2-dehydro-3-deoxyphosphooctonate aldolase, gene kdsA (xcc-b100_2561), UniProt B0RUK2, EC 2.5.1.55
  D-arabinose 5-phosphate + phosphoenolpyruvate + H2O = 3-deoxy-alpha-D-manno-2-octulosonate-8-phosphate + phosphate [RHEA:14053]
  Location: Cytoplasm
  Evidence for the pathway: by sequence model
